LBX1 (ladybird homeobox 1)
Homo sapiens, OmniPath curated transcription factor targets

Targets, with the resources that list them (2):
- SNAI1 (snail family transcriptional repressor 1): CollecTRI, SIGNOR; PMID 19651985
- ZEB1 (zinc finger E-box binding homeobox 1): CollecTRI, ExTRI, NTNU.Curated, SIGNOR; PMID 19651985, 23943797
